Reaction catalysed:
- 4,4-dimethyl-5alpha-cholesta-8,24-dien-3beta-ol + NADP(+) = 4,4-dimethyl-5alpha-cholesta-8,14,24-trien-3beta-ol + NADPH + H(+)
Rhea reactions: 4,4-dimethyl-5alpha-cholesta-8,24-dien-3beta-ol + NADP(+) = 4,4-dimethyl-5alpha-cholesta-8,14,24-trien-3beta-ol + NADPH + H(+) (RHEA:18561)
Pathways recorded on its proteins:
- Steroid biosynthesis; zymosterol biosynthesis; zymosterol from lanosterol (10)
- Steroid biosynthesis; cholesterol biosynthesis (8)
- Steroid metabolism; ergosterol biosynthesis (3)

Swiss-Prot proteins (20 in 17 organisms):
- Arabidopsis thaliana (Mouse-ear cress): FK (Q9LDR4)
- Ascobolus immersus: ERG3 (P78575)
- Bos taurus (Bovine): TM7SF2 (Q8WMV1)
- Candida albicans (strain SC5314 / ATCC MYA-2876) (Yeast): ERG24 (A0A1D8PIC7)
- Dictyostelium discoideum (Social amoeba): erg24 (Q54PP1)
- Fusarium vanettenii (Neocosmospora pisi): Q01447
- Gallus gallus (Chicken): LBR (P23913)
- Gibberella zeae (strain ATCC MYA-4620 / CBS 123657 / FGSC 9075 / NRRL 31084 / PH-1) (Wheat head blight fungus) (Fusarium graminearum): ERG24A (I1RR90), ERG24B (I1RF79)
- Homo sapiens (Human): TM7SF2 (O76062), LBR (Q14739)
- Methylotuvimicrobium alcaliphilum (strain DSM 19304 / NCIMB 14124 / VKM B-2133 / 20Z) (Methylomicrobium alcaliphilum): erg (G4SW86)
- Mus musculus (Mouse): Tm7sf2 (Q71KT5), Lbr (Q3U9G9)
- Neurospora crassa (strain ATCC 24698 / 74-OR23-1A / CBS 708.71 / DSM 1257 / FGSC 987): erg-3 (P38670)
- Pongo abelii (Sumatran orangutan) (Pongo pygmaeus abelii): LBR (Q5R7H4)
- Rattus norvegicus (Rat): Lbr (O08984)
- Saccharomyces cerevisiae (strain ATCC 204508 / S288c) (Baker's yeast): ERG24 (P32462)
- Schizosaccharomyces pombe (strain 972 / ATCC 24843) (Fission yeast): erg24 (Q09195)
- Septoria lycopersici (Tomato leaf spot fungus): ERG3 (O13597)

This is EC 1.3.1.70, Delta(14)-sterol reductase.
Other names: C-14 sterol reductase; sterol C14-reductase
Class: Oxidoreductases (EC 1.-.-.-) > Acting on the CH-CH group of donors (EC 1.3.-.-) > With NAD(+) or NADP(+) as acceptor (EC 1.3.1.-)
Comments:
- Acts on a range of steroids with a 14(15)-double bond.
